Pathway figure: The EP4 receptor promotes endothelial barrier function
Paper: E-type prostanoid receptor 4 (EP4) in disease and therapy. Viktoria Konya, et al. Pharmacol Ther. 2013 Jun;138(3):485-502. PMC3661976, F3
Candidate Homo sapiens genes, from OCR of the figure and alias matching: PTGER4, CXCL8, CDH5

Caption: The EP4 receptor promotes endothelial barrier function. EP4 receptor activation induces rapid cortical actin polymerization and VE-cadherin expression in the endothelial junctions, which results in markedly increased electrical resistance of the cell monolayer. Furthermore, E-selectin upregulation, and leukocyte adhesion and transendothelial migration as induced by TNF-α treatment is prevented by EP4 receptor activation. EP4 receptor-mediated E-selectin down-regulation is PI3K/PKC-dependent; however, none of the generally used EP4 receptor signaling modules (cAMP, eNOS, Rac1, PI3K, p38, ERK1/2) are involved in the barrier-enhancing effect of EP4 receptor. In contrast, the cAMP/PKA/p38 MAP kinase pathway mediates the EP4 receptor-stimulated release of IL-8 in endothelial cells.
